Possible Homo sapiens genes, matched automatically to the figure's text: LYST

Caption: The enzyme-coding structural genes involved in anthocyanin biosynthetic pathway associated with the putative regulated miRNAs and their expression levels. CHS, chalcone synthase; CHI, chalcone isomerase; F3H, flavanone 3-hydroxylase; F3′H, flavonoid 3′-hydroxylase; F3′5′H, flavonoid-3′, 5′-hydroxylase; DFR, dihydroflavonol 4-reductase; ANS, anthocyanidin synthase; 3GT, UDP-glucose-flavonoid 3-O-glucosyltransferase; and FLS, flavonol synthase.
Paper: Identification of Conserved and Novel MicroRNAs in Blueberry. Junyang Yue, et al. Front Plant Sci. 2017;8:1155. PMC5492659, F5
Pathway figure: The enzyme-coding structural genes involved in anthocyanin biosynthetic pathway associated with the putative regulated miRNAs and their expression levels
